VIM-AS1 (Homo sapiens): relations recorded in Comparative Toxicogenomics Database

VIM-AS1 is affected by methylparaben [PMID 31745603]; perfluorooctanoic acid [PMID 36326898].